# hsa-miR-338-3p

Organism: Homo sapiens
Source: DIANA-TarBase

Experimentally supported targets (247):
AARS1, ABI2, ACP6, ADAM9, ADAR, AHR, AKAP6, AMOT, AMPD2, ANKHD1-EIF4EBP3, ANKRD46, ANKZF1, ANXA4, AP2B1, AP2S1, ARFGAP3, ARHGEF12, ARHGEF3, ARRDC3, ARRDC4, ATAD2B, ATL3, ATP1A1, ATP2A3, ATP5MF,
ATXN10, ATXN7L3B, BAP1, BCL9, BIRC3, BIRC6, CACNA1H, CAST, CAVIN1, CCL28, CCSER2, CD226, CD276, CD93, CDC14B, CDC25B, CDK16, CHSY1, CNN2, COL5A2, COPS4, CREB3L1, CRIM1, CSF3, CTDP1,
CTNNBIP1, CTSD, DAGLB, DCAF12, DCN, DDC, DDOST, DHX15, DHX9, DICER1, DLC1, DPAGT1, DST, DUSP1, DUSP2, DYRK3, EHD2, EIF2B3, ENSG00000255103, ETF1, FASTKD4, FBLN5, FBXL14, FBXL4, FKBP1A,
FOS, FOSL1, FOXN2, FXR1, G3BP2, GIT2, GOLGB1, GSN, GTF2B, GTF3C3, GTPBP2, H2AC11, H2AX, HECTD1, HIF1A, HMGA1, HSPA8, HUWE1, HYCC1, KIF3B, KPNB1, KSR2, LAMTOR1, LDAF1, LDLRAD3,
MACF1, MAML2, MAP2K3, MAP3K15, MAP3K20, MARCHF5, MCM3, MDM2, MDN1, MED12, MED26, MFF, MGA, MGAT4B, MICAL3, MORF4L2, MSN, MTCL1, MYO1B, NAV1, NCKAP5L, NDFIP2, NDUFA3, NDUFS1, NEO1,
NEU3, NFKB2, NFKBIZ, NHSL1, NONO, NPEPPS, NR2C2, NRP1, NRP2, NUFIP2, NUP214, OGT, OSMR, OXSR1, PAICS, PAK3, PALM2AKAP2, PCDH7, PDE4DIP, PDLIM5, PEA15, PFKP, PIM3, PLXNA3, POLR2B,
PPP1R12A, PPP4R1, PPP4R4, PPWD1, PRDM15, PRMT6, PRNP, PRPF8, PRRC2C, PTPN21, PXK, RAB14, RAB3GAP1, RAD50, RAD9A, RASA1, RLIM, RPL23, RPL26, RPN2, RPS15, RRAGC, RRM1, SCAND1, SCG2,
SEC61A1, SET, SKP1, SLAIN2, SLC16A3, SLC39A14, SLC44A2, SMAD4, SMAD5, SMC5, SMOX, SNHG32, SON, SP1, SPTAN1, SPTBN1, STAT2, STC1, STC2, STOX2, STRAP, STYX, SUSD6, SYNE1, TAGLN2,
TCEANC2, TFRC, TGOLN2, THUMPD1, TIA1, TLN1, TM9SF3, TMEM135, TMEM242, TNIP1, TNKS2, TNRC6B, TOP2A, TP53INP2, TRAF7, TRAP1, TRIB3, TTC19, TUBA1C, TXLNG, TXNRD1, UBLCP1, UBR2, UBR4, UCHL1,
VAMP3, VEGFA, VIRMA, VMA21, WDFY3, WDR81, WNK1, XBP1, YWHAH, ZFAT, ZFP36L1, ZKSCAN5, ZMIZ1, ZNF106, ZNF207, ZNF384, ZNF483, ZNF555, ZNF568, ZNF701, ZNF773, ZYG11B
